Receptor: TRPV4
Organism: Homo sapiens
Protein name: Transient receptor potential cation channel subfamily V member 4

Ligands in cell-cell communication lists:
1. Anandamide: listed by MetaLinksDB; metabolite activation; score 926
2. Arachidonic acid: listed by MetaLinksDB; metabolite activation; score 969
3. CDH1 (Cadherin-1): listed by NicheNet v1; predicted
4. Calcium: listed by MetaLinksDB; metabolite inhibition; score 967
5. Cyclic AMP: listed by MetaLinksDB; metabolite activation; score 900
6. Cyclic GMP: listed by MetaLinksDB; metabolite activation; score 900
7. Linoleic acid: listed by MEBOCOST; metabolite receptor; PMID 25061872